Ortholog: putative methylase
KEGG ortholog K07579

[Functional classification]
- KEGG Orthology (KO) > Not Included in Pathway or Brite > Unclassified: genetic information processing > Translation

[Cross-references]
- COG: COG2263
